manganese chloride (part 17 of 21)
Homo sapiens, Comparative Toxicogenomics Database, MeSH C025340

- [[sodium arsenite results in increased abundance of Arsenic] co-treated with [manganese chloride results in increased abundance of Manganese]] results in increased expression of SMN1 mRNA (PMID 39836092)
- [[sodium arsenite results in increased abundance of Arsenic] co-treated with [manganese chloride results in increased abundance of Manganese]] results in decreased expression of SMOC1 mRNA (PMID 39836092)
- [manganese chloride results in increased abundance of Manganese] which results in increased expression of SMTN mRNA (PMID 39836092)
- [[sodium arsenite results in increased abundance of Arsenic] co-treated with [manganese chloride results in increased abundance of Manganese]] results in increased expression of SMTN mRNA (PMID 39836092)
- [[sodium arsenite results in increased abundance of Arsenic] co-treated with [manganese chloride results in increased abundance of Manganese]] results in increased expression of SMUG1 mRNA (PMID 39836092)
- [[sodium arsenite results in increased abundance of Arsenic] co-treated with [manganese chloride results in increased abundance of Manganese]] results in decreased expression of SMYD4 mRNA (PMID 39836092)
- [[sodium arsenite results in increased abundance of Arsenic] co-treated with [manganese chloride results in increased abundance of Manganese]] results in increased expression of SNAPC2 mRNA (PMID 39836092)
- [[sodium arsenite results in increased abundance of Arsenic] co-treated with [manganese chloride results in increased abundance of Manganese]] results in increased expression of SNAPC3 mRNA (PMID 39836092)
- [[sodium arsenite results in increased abundance of Arsenic] co-treated with [manganese chloride results in increased abundance of Manganese]] results in increased expression of SNAPC4 mRNA (PMID 39836092)
- manganese chloride promotes the reaction [SNCA protein binds to SNCA protein] (PMID 25416158)
- manganese chloride promotes the reaction [SNCA protein results in increased expression of TNF protein] (PMID 28539244)
- [manganese chloride results in increased abundance of Manganese] which results in increased expression of SNCA protein (PMID 32659473)
- [[sodium arsenite results in increased abundance of Arsenic] co-treated with [manganese chloride results in increased abundance of Manganese]] results in decreased expression of SNCA mRNA (PMID 39836092)
- [[sodium arsenite results in increased abundance of Arsenic] co-treated with [manganese chloride results in increased abundance of Manganese]] results in increased expression of SNIP1 mRNA (PMID 39836092)
- [manganese chloride results in increased abundance of Manganese] which results in decreased expression of SNRNP200 mRNA (PMID 39836092)
- [[sodium arsenite results in increased abundance of Arsenic] co-treated with [manganese chloride results in increased abundance of Manganese]] results in decreased expression of SNRNP200 mRNA (PMID 39836092)
- [[sodium arsenite results in increased abundance of Arsenic] co-treated with [manganese chloride results in increased abundance of Manganese]] results in increased expression of SNRPB2 mRNA (PMID 39836092)
- [manganese chloride results in increased abundance of Manganese] which results in increased expression of SNUPN mRNA (PMID 39836092)
- [[sodium arsenite results in increased abundance of Arsenic] co-treated with [manganese chloride results in increased abundance of Manganese]] results in decreased expression of SNX1 mRNA (PMID 39836092)
- [[sodium arsenite results in increased abundance of Arsenic] co-treated with [manganese chloride results in increased abundance of Manganese]] results in decreased expression of SNX14 mRNA (PMID 39836092)
- [manganese chloride results in increased abundance of Manganese] which results in increased expression of SNX15 mRNA (PMID 39836092)
- [manganese chloride results in increased abundance of Manganese] which results in increased expression of SNX16 mRNA (PMID 39836092)
- [[sodium arsenite results in increased abundance of Arsenic] co-treated with [manganese chloride results in increased abundance of Manganese]] results in increased expression of SNX16 mRNA (PMID 39836092)
- [[sodium arsenite results in increased abundance of Arsenic] co-treated with [manganese chloride results in increased abundance of Manganese]] results in increased expression of SNX21 mRNA (PMID 39836092)
- [[sodium arsenite results in increased abundance of Arsenic] co-treated with [manganese chloride results in increased abundance of Manganese]] results in decreased expression of SNX25 mRNA (PMID 39836092)
- [manganese chloride results in increased abundance of Manganese] which results in increased expression of SNX33 mRNA (PMID 39836092)
- [manganese chloride results in increased abundance of Manganese] which results in increased expression of SNX4 mRNA (PMID 39836092)
- [[sodium arsenite results in increased abundance of Arsenic] co-treated with [manganese chloride results in increased abundance of Manganese]] results in increased expression of SNX4 mRNA (PMID 39836092)
- [manganese chloride results in increased abundance of Manganese] which results in decreased expression of SNX5 mRNA (PMID 39836092)
- [[sodium arsenite results in increased abundance of Arsenic] co-treated with [manganese chloride results in increased abundance of Manganese]] results in decreased expression of SNX5 mRNA (PMID 39836092)
- [manganese chloride results in increased abundance of Manganese] which results in decreased expression of SOCS2 mRNA (PMID 39836092)
- [[sodium arsenite results in increased abundance of Arsenic] co-treated with [manganese chloride results in increased abundance of Manganese]] results in decreased expression of SOCS2 mRNA (PMID 39836092)
- [[sodium arsenite results in increased abundance of Arsenic] co-treated with [manganese chloride results in increased abundance of Manganese]] results in decreased expression of SOCS5 mRNA (PMID 39836092)
- [[sodium arsenite results in increased abundance of Arsenic] co-treated with [manganese chloride results in increased abundance of Manganese]] results in increased expression of SOD1 mRNA (PMID 39836092)
- 1,2-Dihydroxybenzene-3,5-Disulfonic Acid Disodium Salt inhibits the reaction [manganese chloride results in increased expression of SOD2 mRNA] (PMID 10328827)
- 1,2-Dihydroxybenzene-3,5-Disulfonic Acid Disodium Salt inhibits the reaction [manganese chloride results in increased expression of SOD2 protein] (PMID 10328827)
- Deoxyglucose inhibits the reaction [manganese chloride results in increased expression of SOD2 mRNA] (PMID 10328827)
- Deoxyglucose inhibits the reaction [manganese chloride results in increased expression of SOD2 protein] (PMID 10328827)
- manganese chloride inhibits the reaction [Glucose results in decreased activity of SOD2 protein] (PMID 23329836)
- Pyruvates inhibits the reaction [manganese chloride results in increased expression of SOD2 mRNA] (PMID 10328827)
- Pyruvates inhibits the reaction [manganese chloride results in increased expression of SOD2 protein] (PMID 10328827)
- [[sodium arsenite results in increased abundance of Arsenic] co-treated with [manganese chloride results in increased abundance of Manganese]] results in increased expression of SORD mRNA (PMID 39836092)
- [[sodium arsenite results in increased abundance of Arsenic] co-treated with [manganese chloride results in increased abundance of Manganese]] results in decreased expression of SOX13 mRNA (PMID 39836092)
- [[sodium arsenite results in increased abundance of Arsenic] co-treated with [manganese chloride results in increased abundance of Manganese]] results in decreased expression of SP100 mRNA (PMID 39836092)
- [manganese chloride results in increased abundance of Manganese] which results in decreased expression of SPAG5 mRNA (PMID 39836092)
- [manganese chloride results in increased abundance of Manganese] which results in decreased expression of SPAG7 mRNA (PMID 39836092)
- [[sodium arsenite results in increased abundance of Arsenic] co-treated with [manganese chloride results in increased abundance of Manganese]] results in increased expression of SPATA2 mRNA (PMID 39836092)
- [[sodium arsenite results in increased abundance of Arsenic] co-treated with [manganese chloride results in increased abundance of Manganese]] results in decreased expression of SPATA6 mRNA (PMID 39836092)
- [manganese chloride results in increased abundance of Manganese] which results in decreased expression of SPATA6L mRNA (PMID 39836092)
- [[sodium arsenite results in increased abundance of Arsenic] co-treated with [manganese chloride results in increased abundance of Manganese]] results in decreased expression of SPATA6L mRNA (PMID 39836092)
- [[sodium arsenite results in increased abundance of Arsenic] co-treated with [manganese chloride results in increased abundance of Manganese]] results in decreased expression of SPC24 mRNA (PMID 39836092)
- [manganese chloride results in increased abundance of Manganese] which results in increased expression of SPCS1 mRNA (PMID 39836092)
- [[sodium arsenite results in increased abundance of Arsenic] co-treated with [manganese chloride results in increased abundance of Manganese]] results in increased expression of SPCS1 mRNA (PMID 39836092)
- [manganese chloride results in increased abundance of Manganese] which results in decreased expression of SPCS2 mRNA (PMID 39836092)
- [manganese chloride results in increased abundance of Manganese] which results in increased expression of SPCS2 mRNA (PMID 39836092)
- [[sodium arsenite results in increased abundance of Arsenic] co-treated with [manganese chloride results in increased abundance of Manganese]] results in decreased expression of SPCS2 mRNA (PMID 39836092)
- [[sodium arsenite results in increased abundance of Arsenic] co-treated with [manganese chloride results in increased abundance of Manganese]] results in increased expression of SPCS2 mRNA (PMID 39836092)
- [manganese chloride results in increased abundance of Manganese] which results in increased expression of SPCS3 mRNA (PMID 39836092)
- [[sodium arsenite results in increased abundance of Arsenic] co-treated with [manganese chloride results in increased abundance of Manganese]] results in decreased expression of SPDL1 mRNA (PMID 39836092)
- [[sodium arsenite results in increased abundance of Arsenic] co-treated with [manganese chloride results in increased abundance of Manganese]] results in decreased expression of SPECC1L mRNA (PMID 39836092)
- [manganese chloride results in increased abundance of Manganese] which results in decreased expression of SPG11 mRNA (PMID 39836092)
- [[sodium arsenite results in increased abundance of Arsenic] co-treated with [manganese chloride results in increased abundance of Manganese]] results in decreased expression of SPG11 mRNA (PMID 39836092)
- [manganese chloride results in increased abundance of Manganese] which results in decreased expression of SPG7 mRNA (PMID 39836092)
- [[sodium arsenite results in increased abundance of Arsenic] co-treated with [manganese chloride results in increased abundance of Manganese]] results in increased expression of SPIN2B mRNA (PMID 39836092)
- [[sodium arsenite results in increased abundance of Arsenic] co-treated with [manganese chloride results in increased abundance of Manganese]] results in decreased expression of SPIN4 mRNA (PMID 39836092)
- [manganese chloride results in increased abundance of Manganese] which results in increased expression of SPINDOC mRNA (PMID 39836092)
- [[sodium arsenite results in increased abundance of Arsenic] co-treated with [manganese chloride results in increased abundance of Manganese]] results in increased expression of SPINDOC mRNA (PMID 39836092)
- [manganese chloride results in increased abundance of Manganese] which results in decreased expression of SPIRE1 mRNA (PMID 39836092)
- [[sodium arsenite results in increased abundance of Arsenic] co-treated with [manganese chloride results in increased abundance of Manganese]] results in increased expression of SPNS1 mRNA (PMID 39836092)
- [[sodium arsenite results in increased abundance of Arsenic] co-treated with [manganese chloride results in increased abundance of Manganese]] results in decreased expression of SPPL2B mRNA (PMID 39836092)
- [[sodium arsenite results in increased abundance of Arsenic] co-treated with [manganese chloride results in increased abundance of Manganese]] results in increased expression of SPRING1 mRNA (PMID 39836092)
- [[sodium arsenite results in increased abundance of Arsenic] co-treated with [manganese chloride results in increased abundance of Manganese]] results in decreased expression of SPRY1 mRNA (PMID 39836092)
- [manganese chloride results in increased abundance of Manganese] which results in decreased expression of SPTAN1 mRNA (PMID 39836092)
- [[sodium arsenite results in increased abundance of Arsenic] co-treated with [manganese chloride results in increased abundance of Manganese]] results in decreased expression of SPTAN1 mRNA (PMID 39836092)
- [[sodium arsenite results in increased abundance of Arsenic] co-treated with [manganese chloride results in increased abundance of Manganese]] results in decreased expression of SPTSSA mRNA (PMID 39836092)
- corynoxine B affects the reaction [manganese chloride affects the expression of SQSTM1 protein] (PMID 30578841)
- [N-((3-(aminomethyl)phenyl)methyl)ethanimidamide co-treated with manganese chloride] results in decreased expression of SQSTM1 protein (PMID 28856835)
- [[sodium arsenite results in increased abundance of Arsenic] co-treated with [manganese chloride results in increased abundance of Manganese]] results in increased expression of SQSTM1 mRNA (PMID 39836092)
- [[sodium arsenite results in increased abundance of Arsenic] co-treated with [manganese chloride results in increased abundance of Manganese]] results in decreased expression of SREBF1 mRNA (PMID 39836092)
- [[sodium arsenite results in increased abundance of Arsenic] co-treated with [manganese chloride results in increased abundance of Manganese]] results in decreased expression of SREBF2 mRNA (PMID 39836092)
- [manganese chloride results in increased abundance of Manganese] which results in increased expression of SREK1IP1 mRNA (PMID 39836092)
- [[sodium arsenite results in increased abundance of Arsenic] co-treated with [manganese chloride results in increased abundance of Manganese]] results in increased expression of SREK1IP1 mRNA (PMID 39836092)
- [[sodium arsenite results in increased abundance of Arsenic] co-treated with [manganese chloride results in increased abundance of Manganese]] results in decreased expression of SRGAP2C mRNA (PMID 39836092)
- [manganese chloride results in increased abundance of Manganese] which results in increased expression of SRGN mRNA (PMID 39836092)
- [[sodium arsenite results in increased abundance of Arsenic] co-treated with [manganese chloride results in increased abundance of Manganese]] results in increased expression of SRGN mRNA (PMID 39836092)
- [manganese chloride results in increased abundance of Manganese] which results in increased expression of SRI mRNA (PMID 39836092)
- [[sodium arsenite results in increased abundance of Arsenic] co-treated with [manganese chloride results in increased abundance of Manganese]] results in increased expression of SRI mRNA (PMID 39836092)
- [[sodium arsenite results in increased abundance of Arsenic] co-treated with [manganese chloride results in increased abundance of Manganese]] results in increased expression of SRM mRNA (PMID 39836092)
- [manganese chloride results in increased abundance of Manganese] which results in increased expression of SRP9 mRNA (PMID 39836092)
- [manganese chloride results in increased abundance of Manganese] which results in increased expression of SRPK1 mRNA (PMID 39836092)
- [[sodium arsenite results in increased abundance of Arsenic] co-treated with [manganese chloride results in increased abundance of Manganese]] results in increased expression of SRPK1 mRNA (PMID 39836092)
- [manganese chloride results in increased abundance of Manganese] which results in increased expression of SRPK2 mRNA (PMID 39836092)
- [[sodium arsenite results in increased abundance of Arsenic] co-treated with [manganese chloride results in increased abundance of Manganese]] results in increased expression of SRPK2 mRNA (PMID 39836092)
- [[sodium arsenite results in increased abundance of Arsenic] co-treated with [manganese chloride results in increased abundance of Manganese]] results in increased expression of SRPRB mRNA (PMID 39836092)
- [[sodium arsenite results in increased abundance of Arsenic] co-treated with [manganese chloride results in increased abundance of Manganese]] results in decreased expression of SRSF5 mRNA (PMID 39836092)
- [manganese chloride results in increased abundance of Manganese] which results in increased expression of SRSF8 mRNA (PMID 39836092)
- [[sodium arsenite results in increased abundance of Arsenic] co-treated with [manganese chloride results in increased abundance of Manganese]] results in increased expression of SRSF8 mRNA (PMID 39836092)
- [[sodium arsenite results in increased abundance of Arsenic] co-treated with [manganese chloride results in increased abundance of Manganese]] results in increased expression of SRXN1 mRNA (PMID 39836092)
- [manganese chloride results in increased abundance of Manganese] which results in increased expression of SSBP1 mRNA (PMID 39836092)
- [[sodium arsenite results in increased abundance of Arsenic] co-treated with [manganese chloride results in increased abundance of Manganese]] results in increased expression of SSBP1 mRNA (PMID 39836092)
- [[sodium arsenite results in increased abundance of Arsenic] co-treated with [manganese chloride results in increased abundance of Manganese]] results in decreased expression of SSBP2 mRNA (PMID 39836092)
- [[sodium arsenite results in increased abundance of Arsenic] co-treated with [manganese chloride results in increased abundance of Manganese]] results in decreased expression of SSH3 mRNA (PMID 39836092)
- [[sodium arsenite results in increased abundance of Arsenic] co-treated with [manganese chloride results in increased abundance of Manganese]] results in increased expression of SSR3 mRNA (PMID 39836092)
- [manganese chloride results in increased abundance of Manganese] which results in increased expression of SSR4 mRNA (PMID 39836092)
- [[sodium arsenite results in increased abundance of Arsenic] co-treated with [manganese chloride results in increased abundance of Manganese]] results in increased expression of SSR4 mRNA (PMID 39836092)
- [[sodium arsenite results in increased abundance of Arsenic] co-treated with [manganese chloride results in increased abundance of Manganese]] results in decreased expression of ST3GAL5 mRNA (PMID 39836092)
- [manganese chloride results in increased abundance of Manganese] which results in increased expression of ST6GAL1 mRNA (PMID 39836092)
- [[sodium arsenite results in increased abundance of Arsenic] co-treated with [manganese chloride results in increased abundance of Manganese]] results in increased expression of ST6GAL1 mRNA (PMID 39836092)
- [[sodium arsenite results in increased abundance of Arsenic] co-treated with [manganese chloride results in increased abundance of Manganese]] results in decreased expression of STAG1 mRNA (PMID 39836092)
- [[sodium arsenite results in increased abundance of Arsenic] co-treated with [manganese chloride results in increased abundance of Manganese]] results in decreased expression of STARD4 mRNA (PMID 39836092)
- [[sodium arsenite results in increased abundance of Arsenic] co-treated with [manganese chloride results in increased abundance of Manganese]] results in decreased expression of STARD9 mRNA (PMID 39836092)
- [manganese chloride results in increased abundance of Manganese] which results in increased expression of STAT2 mRNA (PMID 39836092)
- [[sodium arsenite results in increased abundance of Arsenic] co-treated with [manganese chloride results in increased abundance of Manganese]] results in decreased expression of STAT3 mRNA (PMID 39836092)
- [[sodium arsenite results in increased abundance of Arsenic] co-treated with [manganese chloride results in increased abundance of Manganese]] results in increased expression of STAT6 mRNA (PMID 39836092)
- [manganese chloride results in increased abundance of Manganese] which results in increased expression of STAU2 mRNA (PMID 39836092)
- [manganese chloride results in increased abundance of Manganese] which results in increased expression of STEAP1B mRNA (PMID 39836092)
- [[sodium arsenite results in increased abundance of Arsenic] co-treated with [manganese chloride results in increased abundance of Manganese]] results in increased expression of STEAP1B mRNA (PMID 39836092)
- [[sodium arsenite results in increased abundance of Arsenic] co-treated with [manganese chloride results in increased abundance of Manganese]] results in increased expression of STEEP1 mRNA (PMID 39836092)
- [[sodium arsenite results in increased abundance of Arsenic] co-treated with [manganese chloride results in increased abundance of Manganese]] results in increased expression of STIMATE mRNA (PMID 39836092)
- [[sodium arsenite results in increased abundance of Arsenic] co-treated with [manganese chloride results in increased abundance of Manganese]] results in decreased expression of STING1 mRNA (PMID 39836092)
- [[sodium arsenite results in increased abundance of Arsenic] co-treated with [manganese chloride results in increased abundance of Manganese]] results in increased expression of STIP1 mRNA (PMID 39836092)
- [[sodium arsenite results in increased abundance of Arsenic] co-treated with [manganese chloride results in increased abundance of Manganese]] results in decreased expression of STK25 mRNA (PMID 39836092)
- [[sodium arsenite results in increased abundance of Arsenic] co-treated with [manganese chloride results in increased abundance of Manganese]] results in increased expression of STK38L mRNA (PMID 39836092)
- [manganese chloride results in increased abundance of Manganese] which results in increased expression of STK4 mRNA (PMID 39836092)
- [[sodium arsenite results in increased abundance of Arsenic] co-treated with [manganese chloride results in increased abundance of Manganese]] results in increased expression of STK4 mRNA (PMID 39836092)
- [[sodium arsenite results in increased abundance of Arsenic] co-treated with [manganese chloride results in increased abundance of Manganese]] results in increased expression of STK40 mRNA (PMID 39836092)
- [manganese chloride results in increased abundance of Manganese] which results in decreased expression of STOX1 mRNA (PMID 39836092)
- [[sodium arsenite results in increased abundance of Arsenic] co-treated with [manganese chloride results in increased abundance of Manganese]] results in decreased expression of STOX1 mRNA (PMID 39836092)
- [manganese chloride results in increased abundance of Manganese] which results in decreased expression of STUB1 mRNA (PMID 39836092)
- [[sodium arsenite results in increased abundance of Arsenic] co-treated with [manganese chloride results in increased abundance of Manganese]] results in decreased expression of STX2 mRNA (PMID 39836092)
- [manganese chloride results in increased abundance of Manganese] which results in increased expression of STX7 mRNA (PMID 39836092)
- [manganese chloride results in increased abundance of Manganese] which results in increased expression of STXBP6 mRNA (PMID 39836092)
- [[sodium arsenite results in increased abundance of Arsenic] co-treated with [manganese chloride results in increased abundance of Manganese]] results in increased expression of STXBP6 mRNA (PMID 39836092)
- [[sodium arsenite results in increased abundance of Arsenic] co-treated with [manganese chloride results in increased abundance of Manganese]] results in decreased expression of SUCLG2 mRNA (PMID 39836092)
- [manganese chloride results in increased abundance of Manganese] which results in decreased expression of SUDS3 mRNA (PMID 39836092)
- [manganese chloride results in increased abundance of Manganese] which results in decreased expression of SULF1 mRNA (PMID 39836092)
- [[sodium arsenite results in increased abundance of Arsenic] co-treated with [manganese chloride results in increased abundance of Manganese]] results in decreased expression of SULF1 mRNA (PMID 39836092)
- [[sodium arsenite results in increased abundance of Arsenic] co-treated with [manganese chloride results in increased abundance of Manganese]] results in decreased expression of SULF2 mRNA (PMID 39836092)
- [manganese chloride results in increased abundance of Manganese] which results in decreased expression of SUPT20HL2 mRNA (PMID 39836092)
- [[sodium arsenite results in increased abundance of Arsenic] co-treated with [manganese chloride results in increased abundance of Manganese]] results in increased expression of SURF4 mRNA (PMID 39836092)
- [[sodium arsenite results in increased abundance of Arsenic] co-treated with [manganese chloride results in increased abundance of Manganese]] results in decreased expression of SV2A mRNA (PMID 39836092)
- [[sodium arsenite results in increased abundance of Arsenic] co-treated with [manganese chloride results in increased abundance of Manganese]] results in decreased expression of SVEP1 mRNA (PMID 39836092)
- [manganese chloride results in increased abundance of Manganese] which results in increased expression of SYDE2 mRNA (PMID 39836092)
- [[sodium arsenite results in increased abundance of Arsenic] co-treated with [manganese chloride results in increased abundance of Manganese]] results in decreased expression of SYNE2 mRNA (PMID 39836092)
- [[sodium arsenite results in increased abundance of Arsenic] co-treated with [manganese chloride results in increased abundance of Manganese]] results in decreased expression of SYNPO mRNA (PMID 39836092)
- [[sodium arsenite results in increased abundance of Arsenic] co-treated with [manganese chloride results in increased abundance of Manganese]] results in increased expression of SYPL1 mRNA (PMID 39836092)
- [manganese chloride results in increased abundance of Manganese] which results in increased expression of SYT11 mRNA (PMID 39836092)
- [manganese chloride results in increased abundance of Manganese] which results in increased expression of SYT14 mRNA (PMID 39836092)
- [[sodium arsenite results in increased abundance of Arsenic] co-treated with [manganese chloride results in increased abundance of Manganese]] results in increased expression of SYT14 mRNA (PMID 39836092)
- [manganese chloride results in increased abundance of Manganese] which results in decreased expression of TADA2B mRNA (PMID 39836092)
- [[sodium arsenite results in increased abundance of Arsenic] co-treated with [manganese chloride results in increased abundance of Manganese]] results in decreased expression of TADA3 mRNA (PMID 39836092)
- [[sodium arsenite results in increased abundance of Arsenic] co-treated with [manganese chloride results in increased abundance of Manganese]] results in increased expression of TAF10 mRNA (PMID 39836092)
- [manganese chloride results in increased abundance of Manganese] which results in increased expression of TAF12 mRNA (PMID 39836092)
- [[sodium arsenite results in increased abundance of Arsenic] co-treated with [manganese chloride results in increased abundance of Manganese]] results in increased expression of TAF13 mRNA (PMID 39836092)
- [manganese chloride results in increased abundance of Manganese] which results in decreased expression of TAF15 mRNA (PMID 39836092)
- [[sodium arsenite results in increased abundance of Arsenic] co-treated with [manganese chloride results in increased abundance of Manganese]] results in decreased expression of TAF15 mRNA (PMID 39836092)
- [[sodium arsenite results in increased abundance of Arsenic] co-treated with [manganese chloride results in increased abundance of Manganese]] results in increased expression of TAF1C mRNA (PMID 39836092)
- [[sodium arsenite results in increased abundance of Arsenic] co-treated with [manganese chloride results in increased abundance of Manganese]] results in increased expression of TAF2 mRNA (PMID 39836092)
- [manganese chloride results in increased abundance of Manganese] which results in decreased expression of TAF7 mRNA (PMID 39836092)
- [[sodium arsenite results in increased abundance of Arsenic] co-treated with [manganese chloride results in increased abundance of Manganese]] results in increased expression of TAGLN mRNA (PMID 39836092)
- [[sodium arsenite results in increased abundance of Arsenic] co-treated with [manganese chloride results in increased abundance of Manganese]] results in increased expression of TALDO1 mRNA (PMID 39836092)
- [manganese chloride results in increased abundance of Manganese] which results in increased expression of TAOK3 mRNA (PMID 39836092)
- [[sodium arsenite results in increased abundance of Arsenic] co-treated with [manganese chloride results in increased abundance of Manganese]] results in increased expression of TAOK3 mRNA (PMID 39836092)
- [manganese chloride results in increased abundance of Manganese] which results in decreased expression of TASOR mRNA (PMID 39836092)
- [[sodium arsenite results in increased abundance of Arsenic] co-treated with [manganese chloride results in increased abundance of Manganese]] results in decreased expression of TASOR mRNA (PMID 39836092)
- [[sodium arsenite results in increased abundance of Arsenic] co-treated with [manganese chloride results in increased abundance of Manganese]] results in increased expression of TATDN3 mRNA (PMID 39836092)
